crooked neck
KEGG ortholog K12869
Symbol: CRN, CRNKL1, CLF1, SYF3

Pathways:
* Spliceosome (map03040)

Functional classification:
* KEGG Orthology (KO) > Brite Hierarchies > Protein families: genetic information processing > Spliceosome
* KEGG Orthology (KO) > Brite Hierarchies > Protein families: genetic information processing > Chromosome and associated proteins
* Spliceosome > Complex B > Other components > Prp19-related factors
* Spliceosome > Complex C > Other components > Prp19-related factors
* Chromosome and associated proteins > Eukaryotic type > Centrosome formation proteins > Centrosome duplication proteins > Other centrosome duplication proteins

Genes in model organisms:
* Homo sapiens (human): CRNKL1
* Mus musculus (house mouse): Crnkl1
* Drosophila melanogaster (fruit fly): crn
* Caenorhabditis elegans (nematode): syf-3
* Saccharomyces cerevisiae (budding yeast): CLF1
* Arabidopsis thaliana (thale cress): AT3G13210, AT5G41770, AT5G45990
* Rattus norvegicus (rat): Crnkl1
* Danio rerio (zebrafish): crnkl1
* Schizosaccharomyces pombe (fission yeast): cwf4
* Oryza sativa japonica (Japanese rice): 4338298, 4348330

Cross-references:
* COG: COG0457

References:
* Wang Q et al. The Clf1p splicing factor promotes spliceosome assembly through N-terminal tetratricopeptide repeat contacts. J Biol Chem 278:7875-83 (2003) doi:10.1074/jbc.M210839200
